Possible Homo sapiens genes, matched automatically to the figure's text: TSC2, TSC1, IRS1, GRB2, MTOR

Caption: Downstream targets of IGF-1R. The binding of IGF-I or IGF-II to IGF-1R results in autophosphorylation of tyrosine residues in the receptor. This leads to activation of the kinase domain and also provides the docking sites necessary for adaptor proteins to bind, thereby beginning a diverse cascade of intracellular signaling. Pathways that have been well described include Grb2, which then signals though Ras, Raf, and ultimately MAPK, leading to cell proliferation. Additionally, recruitment of PI3K results in cell survival by diminishing apoptotic signals. More recently, investigators have shown that the mTOR pathway is important in regulating protein translation, and that inhibition of mTOR results in a feedback loop, leading to an increase in Akt phosphorylation.Abbreviations: 4EBP, eukaryotic translation initiation factor 4E binding protein; Grb2, growth factor receptor-bound protein 2; IGF-1R, insulin-like growth factor receptor 1; IRS, insulin receptor substrate; MAPK, mitogen-activated protein kinase; mTOR, mammalian target of rapamycin; PIP3, phosphatidylinositol 3,4,5-triphosphate; PI3K, phosphatidylinositol 3′ kinase; Rheb, Ras homolog enriched in brain; SAPK/JNK, stress-activated protein kinase/c-Jun NH2-terminal kinase; SGK, ribosomal S6 kinase; TSC, tuberous sclerosis complex.
Paper: The Role of IGF-1R in Pediatric Malignancies. Su Young Kim, et al. Oncologist. ;14(1):83-91. PMC2721475, F1
Pathway figure: Downstream targets of IGF-1R
